Relations of Homo sapiens IL9R in Comparative Toxicogenomics Database, through Pathway Commons
This database curates links between chemicals and genes. Its gene-to-gene pairs are inferred by rule, often only because both genes are linked to the same chemical, so the cited papers may not show a direct effect.

IL9R is affected by CGP 52608 [PMID 28238834]; Zinc deficiency [PMID 16979875]; benzo[a]pyrene [PMID 30453624]; bis(2-chloroethyl) sulfide [PMID 16173061]; cisplatin [PMID 27594783]; pentanal [PMID 26079696]; phorbol 13-acetate 12-myristate [PMID 16979875]; poly(propyleneimine) analog [PMID 16308212].
IL9R is in a complex with RORA.